TRIM27 (tripartite motif containing 27)
Homo sapiens, CollecTRI

Content: signed transcription factor to target gene interactions collected from curated and text-mined resources

Activated targets (1):
- JUN (Jun proto-oncogene, AP-1 transcription factor subunit): GOA; PMID 23077300
